SETDB2: pathway-derived functional interactions
Reactome functional interaction network. Organism: Homo sapiens.

- SETDB2 is acted on by [activation] ATF7IP, SETDB1.